FABP5P1 (Homo sapiens): relations recorded in Comparative Toxicogenomics Database

FABP5P1 is affected by Arsenic [PMID 32525701]; methylparaben [PMID 31745603].